MNXR157503: reaction in the MetaNetX namespace

Reaction: Sn-glycerol-3-phosphate [side 1] + ADP [side 1] + phosphate [side 1] = glyceraldehyde 3-phosphate [side 2] + ATP [side 1] + H2O [side 1]
Not balanced or not checked. Transport between compartments.
Compounds:
- Sn-glycerol-3-phosphate (MNXM1094126; biggM:sng3p)
- ADP (MNXM40333; chebi:456216), C10H12N5O10P2, charge -3, SMILES NC1=NC=NC2=C1N=CN2[C@@H]1O[C@H](COP(=O)([O-])OP(=O)([O-])[O-])[C@@H](O)[C@H]1O
- phosphate (MNXM9; chebi:43474), HO4P, charge -2, SMILES [H]OP(=O)([O-])[O-]
- glyceraldehyde 3-phosphate (MNXM1372044; chebi:17138), C3H7O6P, charge 0, SMILES O=CC(O)COP(=O)(O)O
- ATP (MNXM3; chebi:30616), C10H12N5O13P3, charge -4, SMILES NC1=NC=NC2=C1N=CN2[C@@H]1O[C@H](COP(=O)([O-])OP(=O)([O-])OP(=O)([O-])[O-])[C@@H](O)[C@H]1O
- H2O (WATER; mnx:WATER), H2O, charge 0, SMILES [H]O[H]

The same reaction in each source database:
- BiGG G3Pabc: ADP C10H12N5O10P2 [cytosol] + H+ [cytosol] + Phosphate [cytosol] + Sn-glycerol-3-phosphate [cytosol] = ATP C10H12N5O13P3 [cytosol] + H2O H2O [cytosol] + Glyceraldehyde 3-phosphate [extracellular]
